Reaction: dATP + DNA + H2O <-> Phosphate + dADP + DNA + DNA (SABIO-RK)

Micrococcus luteus: type I site-specific deoxyribonuclease (EC 3.1.21.3). Source: Kinetic Studies of DNA Cleavage Reactions Catalyzed by an ATP-Dependent Deoxyribonuclease on a 27-MHz Quartz-Crystal Microbalance (PMID 15709738).
  dATP + H2O + DNA => Phosphate + DNA + dADP + DNA; pH 7.9, 30 °C; Km(dATP) 1.4e-05 ± 2e-06 M, kcat 3600 ± 300 s^-1